Organism: Homo sapiens

Complexes listed under this subunit:
- [this subunit] x4 [PDB; PDB:6lh4]

Subunit: MACROD1